Multiple mechanisms of circRNA in tumor immunomodulation and immunotherapy
Circular RNAs perspective: exploring the direction of immunotherapy for colorectal cancer. Yanlin Cao, et al. Front Oncol. 2025;15(NA). PMC12021614, F2

Multiple mechanisms of circRNA in tumor immunomodulation and immunotherapy. 1. miRNA Sponge: circRNAs (e.g., circIL4R) bind to specific miRNAs (e.g., miR-761), alleviating the translational repression of target mRNAs, thereby influencing tumor cell proliferation and invasion. 2. Signaling Pathway Regulation: circRNAs participate in regulating key signaling pathways (e.g., TGFβ/SMAD) by modulating the activity of transcription factors (e.g., SMAD2/3/4), further affecting cell proliferation, differentiation, and immune responses. 3. Immune Cell Polarization: Certain circRNAs (e.g., circPOLQ) can influence the polarization of macrophages into M1 or M2 phenotypes, shaping the immune landscape of the tumor microenvironment through the secretion of cytokines (e.g., IL-10, TGFβ, M-CSF, IL-35). 4. Immune Evasion: circRNAs (e.g., circ_0020397) interact with immune checkpoint pathways such as the PD-1/PD-L1 axis, promoting tumor cell evasion from immune surveillance and destruction. 5. Potential Therapeutic Targets: circRNAs (e.g., circPTK2) play a critical role in regulating tumor cell proliferation and immune responses, making them promising targets for novel strategies in tumor immunotherapy through modulation of their expression or function

Automatic matches of the figure's words to Homo sapiens gene names (unchecked): MIR761, SMAD2, SMAD3, SMAD4
